Abcg2, Akt1 mouse PMID:12851395
GO-CAM causal activity model. Organism: Mus musculus.
Gene products: Abcg2, Akt1

Activities:
1. activity of Abcg2 [PMID 12851395]
   is causally upstream of or within hematopoietic stem cell differentiation [PMID 12851395]

2. activity of Akt1 [PMID 12851395]
   is causally upstream of or within gene expression [PMID 12851395]

3. activity of Abcg2 [PMID 12851395]
   occurs in: membrane [PMID 12851395]